adenine and adenosine salvage II (MetaCyc pathway; reactions matched in BKMS-react)

1. adenosine + H2O = D-ribose + adenine
   enzyme: purine nucleosidase (EC 3.2.2.1) [Arabidopsis thaliana NSH3]; methylthioadenosine nucleosidase (EC 3.2.2.16) [Arabidopsis thaliana MTN1]; inosine nucleosidase (EC 3.2.2.2) [Arabidopsis thaliana NSH3, URH1, URH2]; rRNA N-glycosylase (EC 3.2.2.22) [Arabidopsis thaliana PME18]; aminodeoxyfutalosine nucleosidase (EC 3.2.2.30); adenosine nucleosidase (EC 3.2.2.7) [Arabidopsis thaliana NSH3, URH1]; ribosylpyrimidine nucleosidase (EC 3.2.2.8) [Escherichia coli K-12 rihB]; adenosylhomocysteine nucleosidase (EC 3.2.2.9) [Escherichia coli K-12 mtnN; Arabidopsis thaliana MTN2; Bacillus subtilis subsp. subtilis str. 168 mtnN]
   note: natural substrates
   ids: KEGG R01245; MetaCyc ADENOSINE-NUCLEOSIDASE-RXN; BRENDA BR16044
2. AMP + diphosphate = adenine + 5-phospho-alpha-D-ribose 1-diphosphate
   enzyme: xanthine phosphoribosyltransferase (EC 2.4.2.22) [Escherichia coli K-12 gpt; Bacillus subtilis subsp. subtilis str. 168 xpt]; adenine phosphoribosyltransferase (EC 2.4.2.7) [Homo sapiens APRT; Mus musculus Aprt; Saccharomyces cerevisiae S288C APT1, APT2; Escherichia coli K-12 apt; Arabidopsis thaliana APT1, APT2, APT3, APT4, APT5; Bacillus subtilis subsp. subtilis str. 168 apt]; hypoxanthine phosphoribosyltransferase (EC 2.4.2.8) [Homo sapiens HPRT1; Mus musculus Hprt1; Saccharomyces cerevisiae S288C HPT1; Escherichia coli K-12 hpt; Bacillus subtilis subsp. subtilis str. 168 hprT]
   note: natural substrates
   ids: KEGG R00190; MetaCyc ADENPRIBOSYLTRAN-RXN; SABIO-RK 80; BRENDA BR47515
Gene names in square brackets are Swiss-Prot proteins with that EC number.